2,6-dimethylheptanoyl-CoA (cpd41329) in ModelSEED biochemistry

formula C30H48N7O17P3S, charge -4; SMILES CC(C)CCCC(C)C(=O)SCCNC(=O)CCNC(=O)[C@H](O)C(C)(C)COP(=O)([O-])OP(=O)([O-])OC[C@H]1O[C@@H](n2cnc3c(N)ncnc32)[C@H](O)[C@@H]1OP(=O)([O-])[O-]; InChIKey GPXWBKWDXPBLKS-LNSOOWQSSA-J

ChEBI 84847

Consumed in:
- Carnitine + 2,6-dimethylheptanoyl-CoA <=> CoA + O-2,6-dimethylheptanoyl-(R)-carnitine (rxn52002)
- H2O + 2,6-dimethylheptanoyl-CoA => CoA + H+ + 2,6-dimethylheptanoate (rxn54764)